Caption: Results are presented for the modules “Lightgreen” (red color: Cobalamin biosynthetic pathway), “Darkred” (blue color: Bacteriophage functions), “Royalblue” (red color: Fatty acid biosynthesis), “Purple” (green color: Transposon-encoded proteins; red color: Molybdenum cofactor biosynthesis; yellow color: Endonuclease/relaxase).
Paper: Gene co-expression network analysis of the human gut commensal bacterium Faecalibacterium prausnitzii in R-Shiny. Sandrine Auger, et al. PLoS One. 2022;17(11):e0271847. PMC9674144, F5
Pathway figure: Illustration of enrichment analysis with STRING (version 9.0)
